MNXR199471: reaction in the MetaNetX namespace

Reaction: a (3R)-3-[(carboxylmethyl)amino]fatty acid (MNXM1562759) + a soluble [acyl-carrier protein] (MNXM740695) = an (R)-3-[(carboxylmethyl)amino]fatty acyl-[acp] (MNXM1563089) + H2O (WATER)
Not balanced or not checked.
Compounds:
- a (3R)-3-[(carboxylmethyl)amino]fatty acid (MNXM1562759; metacycM:CPD-24907), C5H6NO4*, charge -2, SMILES [*][C@H](CC(=O)[O-])NCC(=O)[O-]
- a soluble [acyl-carrier protein] (MNXM740695; metacycM:ACP), C14H25N3O8PS*2, charge -1, SMILES [*]N[C@@H](COP(=O)([O-])OCC(C)(C)[C@@H](O)C(=O)NCCC(=O)NCCS)C([*])=O
- an (R)-3-[(carboxylmethyl)amino]fatty acyl-[acp] (MNXM1563089; metacycM:R-3-Carboxylmethylaminofattyacyl-ACP), C19H30N4O11PS*3, charge -2, SMILES [*]N[C@@H](COP(=O)([O-])OCC(C)(C)[C@@H](O)C(=O)NCCC(=O)NCCSC(=O)C[C@@H]([*])NCC(=O)[O-])C([*])=O
- H2O (WATER; mnx:WATER), H2O, charge 0, SMILES [H]O[H]

The same reaction in each source database:
- MetaCyc RXN-22678: an (R)-3-[(carboxylmethyl)amino]fatty acyl-[acp] + H2O => a (3R)-3-[(carboxylmethyl)amino]fatty acid + a soluble [acyl-carrier protein] + H+
